Pathway figure: Group 1 mGluR-dependent synaptic long-term depression (mGluR-LTD): mechanisms and implications for circuitry & disease
Paper: Group 1 mGluR-dependent synaptic long-term depression (mGluR-LTD): mechanisms and implications for circuitry & disease. Christian Lüscher, et al. Neuron. ;65(4):445-459. PMC2841961, F2
Possible Homo sapiens genes, matched automatically to the figure's text: PRKAR1A, PRKAR2B, GRIA1, CNR1, PRKACG, PRKAR1B, GRM1, PRKAR2A, GRIA2, RAB3A, PRKACA, PRKACB

Caption: In medium spiny neurons of the dorsal striatum, excitatory afferents from the cortex and dopamine fiber arising from the substantia nigra converge. If Gp1 mGluRs and D2Rs are activated concomitantly endocannabinoids. most likely anandamide, are synthesized and released from the MSN. This retrograde messenger activates presynaptic CB1 receptors, and reduced release probability via inhibition of calcium channels, cAMP and PKA, such that Rab3a and Rim1a dependent exocytosis is reduced. In Parkinson’s disease dopamine afferents are absent, and mGluR-LTD as a consequence reduced. This leads to increased indirect pathway activity (i.e. more inhibitory output from the GABAergic MSNs) and a reduction of spontaneous movements.
